Organism: Staphylococcus epidermidis

Member: Thymidylate synthase, gene thyA, UniProt P0C0M4, EC 2.1.1.45
  dUMP + (6R)-5,10-methylene-5,6,7,8-tetrahydrofolate = 7,8-dihydrofolate + dTMP [RHEA:12104]
  Location: Cytoplasm
  Evidence for the pathway: by similarity

Pathway: dTTP biosynthesis (pyrimidine metabolism) in Staphylococcus epidermidis.
